MNXR202436: reaction in the MetaNetX namespace

Reaction: L-aspartate [side 1] + L-glutamine [side 2] = L-aspartate [side 2] + L-glutamine [side 1]
Mass and charge balanced. Transport between compartments.

The same reaction in each source database:
- Rhea 76311: L-aspartate(in) + L-glutamine(out) = L-aspartate(out) + L-glutamine(in)
